Relations of Homo sapiens TCL1B in Comparative Toxicogenomics Database, through Pathway Commons
Pathway Commons computed the links between genes from records about chemicals. Many just mean that two genes share a chemical or a treatment in the cited papers.

TCL1B changes the state of AKT1 [PMID 20228224].
TCL1B is affected by 17beta-estradiol [PMID 20228224, 23019147]; CGP 52608 [PMID 28238834]; amiodarone [PMID 19774075]; benzo[a]pyrene [PMID 27901495]; bisphenol A [PMID 31601247]; perfluorooctanoic acid [PMID 36326898, 37738295]; valproic acid [PMID 25979313].
TCL1B is in a complex with RORA.